# Rarg, retinoic acid receptor, gamma (Rattus norvegicus)

Lipid-related gene in the LIPID MAPS Proteome Database (LMP013633). Gene ID 685072. UniProt D3ZF61, D3ZWV0.

Alternate names: retinoic acid receptor gamma;
Map Location: 7q36
Summary: activation induces transcription; plays a role in induction of cell proliferation [RGD, Feb 2006]
Similarity: Belongs to the nuclear hormone receptor family
Similarity: Contains nuclear receptor DNA-binding domain
Reactome pathways: Gene Expression; Generic Transcription Pathway; Nuclear Receptor transcription pathway
GO function: retinoic acid receptor activity (IMP); sequence-specific DNA binding (IEA); steroid hormone receptor activity (IEA); zinc ion binding (IEA)
GO process: cellular response to retinoic acid (IEP); positive regulation of cell proliferation (IMP); regulation of myelination (IDA); retinoic acid receptor signaling pathway (IMP)
GO component: nucleus (IEA)
Domains: Nuclear hormone receptor, ligand-binding; Nuclear hormone receptor, ligand-binding, core; Retinoic acid receptor; Steroid hormone receptor; Zinc finger, NHR/GATA-type; Zinc finger, nuclear hormone receptor-type